bacteriochlorophyll a biosynthesis (MetaCyc pathway; reactions matched in BKMS-react)

- bacteriochlorophyllide a dehydrogenase (EC 1.1.1.396): 3-deacetyl-3-(1-hydroxyethyl)bacteriochlorophyllide a + NAD+ = bacteriochlorophyllide a + NADH + H+
   note: natural substrates
   ids: KEGG R09055; MetaCyc RXN-8787; BRENDA BR51634
- chlorophyllide a reductase (EC 1.3.7.15): 3-deacetyl-3-(1-hydroxyethyl)bacteriochlorophyllide a + 2 oxidized ferredoxin [iron-sulfur] cluster + ADP + phosphate = 3-devinyl-3-(1-hydroxyethyl)chlorophyllide a + 2 reduced ferredoxin [iron-sulfur] cluster + ATP + H2O + 2 H+
   note: natural substrates, generic, protein
   ids: KEGG R09060; MetaCyc RXN-8786; BRENDA BR51654
- chlorophyllide a 31-hydratase (EC 4.2.1.165); 3-vinyl bacteriochlorophyllide d 31-hydratase (EC 4.2.1.169): 3-deacetyl-3-(1-hydroxyethyl)bacteriochlorophyllide a = 3-deacetyl-3-vinylbacteriochlorophyllide a + H2O
   note: natural substrates
   ids: KEGG R09054; MetaCyc RXN-8793; BRENDA BR51661
- bacteriochlorophyll a synthase (EC 2.5.1.133): Geranylgeranyl diphosphate + Bacteriochlorophyllide a <=> Geranylgeranyl bacteriochlorophyllide a + Diphosphate
   note: natural substrates
   ids: MetaCyc RXN-8788; BRENDA BR51756
- 3,8-divinyl protochlorophyllide a 8-vinyl-reductase (NADPH) (EC 1.3.1.75) [Arabidopsis thaliana DVR]: divinyl chlorophyllide a + NADPH + H+ = monovinyl chlorophyllide a + NADP+
   note: natural substrates
   ids: KEGG R06272; MetaCyc RXN-5286; BRENDA BS426337
- 3,8-divinyl protochlorophyllide a 8-vinyl-reductase (NADPH) (EC 1.3.1.75) [Arabidopsis thaliana DVR]; 3,8-divinyl protochlorophyllide a 8-vinyl-reductase (ferredoxin) (EC 1.3.7.13); chlorophyllide a reductase (EC 1.3.7.15): 3,8-divinyl chlorophyllide a + reduced ferredoxin [iron-sulfur] cluster + H+ = chlorophyllide a + oxidized ferredoxin [iron-sulfur] cluster
   note: natural substrates, generic, protein
   ids: MetaCyc RXN-17491; BRENDA BS442182
- no enzyme assigned: bacteriochlorophyll a + NADP+ = phyta-2,14-dienyl bacteriochlorophyllide a + NADPH + H+
   note: natural substrates
   ids: MetaCyc RXN-8791
- chlorophyllide a reductase (EC 1.3.7.15): bacteriochlorophyllide a + 2 oxidized ferredoxin [iron-sulfur] cluster + ADP + phosphate = 3-acetyl-3-devinylchlorophyllide a + 2 reduced ferredoxin [iron-sulfur] cluster + ATP + H2O + 2 H+
   note: natural substrates, generic, protein
   ids: MetaCyc RXN-17425; BRENDA BR51653
- bacteriochlorophyllide a dehydrogenase (EC 1.1.1.396): 3-devinyl-3-(1-hydroxyethyl)chlorophyllide a + NAD+ = 3-acetyl-3-devinylchlorophyllide a + NADH + H+
   note: natural substrates
   ids: MetaCyc RXN-17424; BRENDA BR51635,BS436236
- chlorophyllide a 31-hydratase (EC 4.2.1.165); 3-vinyl bacteriochlorophyllide d 31-hydratase (EC 4.2.1.169): 3-devinyl-3-(1-hydroxyethyl)chlorophyllide a = chlorophyllide a + H2O
   note: natural substrates
   ids: KEGG R09059; MetaCyc RXN-8785; BRENDA BR51660,BS436424
- chlorophyllide a reductase (EC 1.3.7.15): 3-deacetyl-3-vinylbacteriochlorophyllide a + 2 oxidized ferredoxin [iron-sulfur] cluster + ADP + phosphate = chlorophyllide a + 2 reduced ferredoxin [iron-sulfur] cluster + ATP + H2O + 2 H+
   note: natural substrates, generic, protein
   ids: KEGG R09053; MetaCyc RXN-8792; BRENDA BR50937
- no enzyme assigned: phyta-2,14-dienyl bacteriochlorophyllide a + NADP+ = phyta-2,10,14-trienyl bacteriochlorophyllide a + NADPH + H+
   note: natural substrates
   ids: MetaCyc RXN-8790
- no enzyme assigned: phyta-2,10,14-trienyl bacteriochlorophyllide a + NADP+ = geranylgeranyl bacteriochlorophyllide a + NADPH + H+
   note: natural substrates
   ids: MetaCyc RXN-8789
Gene names in square brackets are Swiss-Prot proteins with that EC number.